Compound-target network of 3DC2ME
Multiple Targets of 3-Dehydroxyceanothetric Acid 2-Methyl Ester to Protect Against Cisplatin-Induced Cytotoxicity in Kidney Epithelial LLC-PK1 Cells. Dahae Lee, et al. Molecules. 2019 Mar;24(5):878. PMC6429383, F7

Compound-target network of 3DC2ME. Rectangles represent compounds, and circles represent the targets. Nodes related to MAPK signaling or apoptosis in the KEGG pathway are colored.

Candidate Homo sapiens genes, from OCR of the figure and alias matching: TRPV1, RARA, HBA1, NFKB2, PPARA, SMO, SLC12A1, PPARG, ACE, GNRHR, FLT3, PDE4B, FGFR2, MAPK10, GABRA2, KDR, ADRB2, EDNRB, DRD4, CHRM4, ITGB3, CACNG1, NFKBIA, TACR3, CACNB1, EGF, METAP2, CYCS, DHFR, ADGRD1, CACNA2D3, GABRP, CTSS, PPARD, CACNB4, PRSS1, RARB, POMC, APP, FECH, ALB, RORA, SHBG, KIT, CACNB2, PLK1, IGHG2, VEGFA, CAT, NCOA2, TUBB1, ACACB, MAPK14, PRKCA, LYZ, F10, SRC, PTGS1, RXRA, ESRRG, CTSK, GNAS, PTGDR2, BCL2, CACNB3, RARG, POR, IGHG4, NOS2, RPL3, CACNA1S, PRKCB, REN, HRH1, ESR2, CFTR, LCK, CACNA1G, CHRNA2, ABCB1, CACNA1A, PTGS2, FABP6, CES1, HBA2, CYP2C9, PLAU, MME, TH
